Organism: Mycobacterium bovis (strain ATCC BAA-935 / AF2122/97)

Sub-pathway: 2-hydroxy-3-oxobutyl phosphate from D-ribulose 5-phosphate
Step 1 of 1: Riboflavin biosynthesis protein RibBA, gene ribBA (BQ2027_MB1450), UniProt P0A5V1, EC 4.1.99.12, 3.5.4.25
  D-ribulose 5-phosphate = (2S)-2-hydroxy-3-oxobutyl phosphate + formate + H(+) [RHEA:18457]
  GTP + 4 H2O = 2,5-diamino-6-hydroxy-4-(5-phosphoribosylamino)-pyrimidine + formate + 2 phosphate + 3 H(+) [RHEA:23704]
  Cofactors: Mg(2+), Mn(2+), Zn(2+)
  Function: Catalyzes the conversion of D-ribulose 5-phosphate to formate and 3,4-dihydroxy-2-butanone 4-phosphate.
  Function: Catalyzes the conversion of GTP to 2,5-diamino-6-ribosylamino-4(3H)-pyrimidinone 5'-phosphate (DARP), formate and pyrophosphate.
  Evidence for the pathway: by sequence model

Sub-pathway: 5-amino-6-(D-ribitylamino)uracil from GTP
Step 1 of 4: Riboflavin biosynthesis protein RibBA, gene ribBA (BQ2027_MB1450), UniProt P0A5V1, EC 4.1.99.12, 3.5.4.25
  D-ribulose 5-phosphate = (2S)-2-hydroxy-3-oxobutyl phosphate + formate + H(+) [RHEA:18457]
  GTP + 4 H2O = 2,5-diamino-6-hydroxy-4-(5-phosphoribosylamino)-pyrimidine + formate + 2 phosphate + 3 H(+) [RHEA:23704]
  Cofactors: Mg(2+), Mn(2+), Zn(2+)
  Evidence for the pathway: by sequence model

Sub-pathway: riboflavin from 2-hydroxy-3-oxobutyl phosphate and 5-amino-6-(D-ribitylamino)uracil
Step 1 of 2: 6,7-dimethyl-8-ribityllumazine synthase, gene ribH (BQ2027_MB1451), UniProt P66035, EC 2.5.1.78
  (2S)-2-hydroxy-3-oxobutyl phosphate + 5-amino-6-(D-ribitylamino)uracil = 6,7-dimethyl-8-(1-D-ribityl)lumazine + phosphate + 2 H2O + H(+) [RHEA:26152]
  Function: Catalyzes the formation of 6,7-dimethyl-8-ribityllumazine by condensation of 5-amino-6-(D-ribitylamino)uracil with 3,4-dihydroxy-2-butanone 4-phosphate. This is the penultimate step in the biosynthesis of riboflavin.
  Evidence for the pathway: by sequence model
Step 2 of 2: Riboflavin synthase, gene ribE (BQ2027_MB1447), UniProt P65328, EC 2.5.1.9
  2 6,7-dimethyl-8-(1-D-ribityl)lumazine + H(+) = 5-amino-6-(D-ribitylamino)uracil + riboflavin [RHEA:20772]

Pathway: riboflavin biosynthesis (cofactor biosynthesis) in Mycobacterium bovis (strain ATCC BAA-935 / AF2122/97).
